Amino-acid metabolism in Gallus gallus (Chicken)

Class: Amino-acid metabolism

Member: N-fatty-acyl-amino acid synthase/hydrolase PM20D1, gene PM20D1, UniProt Q5ZL18, EC 3.5.1.114, 3.5.1.14
  an N-acyl-L-amino acid + H2O <=> an L-alpha-amino acid + a carboxylate [RHEA:15565]
  an N-acyl-aromatic L-alpha-amino acid + H2O <=> an aromatic L-alpha-amino acid + a carboxylate [RHEA:54184]
  N-(5Z,8Z,11Z,14Z)-eicosatetraenoyl-glycine + H2O <=> (5Z,8Z,11Z,14Z)-eicosatetraenoate + glycine [RHEA:64108]
  N-hexadecanoyl-L-phenylalanine + H2O => hexadecanoate + L-phenylalanine [RHEA:64124]
  N-octadecanoyl-L-phenylalanine + H2O => octadecanoate + L-phenylalanine [RHEA:64128]
  N-(4Z,7Z,10Z,13Z,16Z,19Z-docosahexaenoyl)-L-phenylalanine + H2O => (4Z,7Z,10Z,13Z,16Z,19Z)-docosahexaenoate + L-phenylalanine [RHEA:64132]
  N-(9Z-octadecenoyl)-L-asparagine + H2O => L-asparagine + (9Z)-octadecenoate [RHEA:64136]
  N-(9Z-octadecenoyl)glycine + H2O => (9Z)-octadecenoate + glycine [RHEA:51316]
  N-(9Z-octadecenoyl)-L-lysine + H2O => L-lysine + (9Z)-octadecenoate [RHEA:64192]
  N-(9Z-octadecenoyl)-L-methionine + H2O => (9Z)-octadecenoate + L-methionine [RHEA:64144]
  N-(9Z-octadecenoyl)-L-serine + H2O => L-serine + (9Z)-octadecenoate [RHEA:51352]
  N-(9Z-octadecenoyl)-L-tryptophan + H2O => L-tryptophan + (9Z)-octadecenoate [RHEA:64176]
  N-(9Z-octadecenoyl)-L-tyrosine + H2O => L-tyrosine + (9Z)-octadecenoate [RHEA:64184]
  N-(9Z-octadecenoyl)-L-glutamine + H2O => L-glutamine + (9Z)-octadecenoate [RHEA:51356]
  N-(5Z,8Z,11Z,14Z-eicosatetraenoyl)-L-serine + H2O <=> (5Z,8Z,11Z,14Z)-eicosatetraenoate + L-serine [RHEA:64116]
  (5Z,8Z,11Z,14Z)-eicosatetraenoate + L-phenylalanine <=> N-(5Z,8Z,11Z,14Z-eicosatetraenoyl)-L-phenylalanine + H2O [RHEA:51312]
  N-(9Z-octadecenoyl)-L-leucine + H2O <=> L-leucine + (9Z)-octadecenoate [RHEA:51360]
  L-phenylalanine + (9Z)-octadecenoate <=> N-(9Z-octadecenoyl)-L-phenylalanine + H2O [RHEA:51300]
  Cofactors: Zn(2+)
  Regulation: Lipoproteins are powerful coactivators of PM20D1 activity in vitro and NAA biosynthesis in vivo.
  Location: Secreted
  Function: Secreted enzyme that regulates the endogenous N-fatty acyl amino acid (NAAs) tissue and circulating levels by functioning as a bidirectional NAA synthase/hydrolase. It condenses free fatty acids and free amino acids to generate NAAs and bidirectionally catalyzes the reverse hydrolysis reaction. Some of these NAAs stimulate oxidative metabolism via mitochondrial uncoupling, increasing energy expenditure in a UPC1-independent manner. Thereby, this secreted protein may indirectly regulate whole body energy expenditure. PM20D1 circulates in tight association with both low- and high-density (LDL and HDL,respectively) lipoprotein particles.
  Evidence for the pathway: by similarity
